Candidate Homo sapiens genes, from OCR of the figure and alias matching: PAF1, AR, PRB2

Caption: . Calculation results for the late stage of the biosynthesis of anthocyanidin in a neutral aqueous environment.
Paper: Computational study on a puzzle in the biosynthetic pathway of anthocyanin: Why is an enzymatic oxidation/ reduction process required for a simple tautomerization?. Hajime Sato, et al. PLoS One. 2018;13(6):e0198944. PMC5999093, F5
Pathway figure: Computational study on a puzzle in the biosynthetic pathway of anthocyanin: Why is an enzymatic oxidation/ reduction process required for a simple tautomerization?
